PatE, Patulin synthase (MITE MITE0000370; uniprot A0A075TRK9, genpept AIG62134.1)

Organism: Penicillium expansum (Blue mold rot fungus)

Reaction 1: cyclization. Conversion of E-ascladiol to patulin
  O=C1C=C(CO)/C(=C\CO)O1 => O=C1C=C2C(=CCOC2O)O1
  reaction SMARTS: [#8]-[#6]\[#6]=[#6]-1\[#8]-[#6](=O)-[#6]=[#6]-1-[#6]-[#8]>>[#8]-[#6]-1-[#8]-[#6]-[#6]=[#6]-2-[#8]-[#6](=O)-[#6]=[#6]-1-2
  evidence: Heterologous expression, In vitro assay; doi:10.1111/1462-2920.14542

References: doi:10.1111/1462-2920.14542